# GlpR regulon

Organism: Serratia proteamaculans 568
Source: RegPrecise 3
Regulator type: Transcription factor
Regulation mode: repressor
Size: 9 genes in 4 operons
Method: comparative genomics reconstruction; positions are relative to the first gene's start codon

Regulated operons:
- glpF-glpK-glpX. Site: TGTTCGTTAACGATAA at -137 (score 5.1). Genes: glpF (Spro_4797): glycerol uptake facilitator protein; glpK (Spro_4798): glycerol kinase; glpX (Spro_4799): fructose 1,6-bisphosphatase II.
- glpD. Site: TGAGCGAAAACGAACA at -52 (score 5). Genes: glpD (Spro_4642): aerobic glycerol-3-phosphate dehydrogenase.
- glpT-glpQ. Site: CGCTCGTTATGGAACA at -108 (score 4.8). Genes: glpT (Spro_0199): glycerol-3-phosphate transporter; glpQ (Spro_0198): glycerophosphoryl diester phosphodiesterase.
- glpA-glpB-glpC. Site: TGTTCCTTATCAAACA at -73 (score 4.7). Genes: glpA (Spro_0200): anaerobic glycerol-3-phosphate dehydrogenase subunit A; glpB (Spro_0201): anaerobic glycerol-3-phosphate dehydrogenase subunit B; glpC (Spro_0202): anaerobic glycerol-3-phosphate dehydrogenase subunit C.

Biological process: Glycerol utilization
Effector: Glycerol 3-phosphate
Regulator family: DeoR
Regulator locus tag: Spro_4640
Regulog: GlpR - Enterobacteriales
